# GPRC5B
Organism: Homo sapiens
Protein name: G protein-coupled receptor family C group 5 member B

Ligands in cell-cell communication lists:
- CD70 (CD70 antigen): listed by CellPhoneDB (via LIANA)